Caption: Tetrapyrrole biosynthetic pathway and various transcription regulators in R. capsulatus. The regulator in blue binds cobalamin, whereas those coloured in red bind haem. (Online version in colour.)
Paper: Controlling the delicate balance of tetrapyrrole biosynthesis. Liang Yin, et al. Philos Trans R Soc Lond B Biol Sci. 2013 Jul 19;368(1622):20120262. PMC3685463, F4
Pathway figure: Tetrapyrrole biosynthetic pathway and various transcription regulators in R
